Curated chemical-gene interactions, Comparative Toxicogenomics Database
Organism: Homo sapiens

The compound results in decreased expression of protein:
- ALAD (PMID 15755317)

The compound results in increased expression of protein:
- ALAD (PMID 15755317)

The compound binds to 5' UTR:
- APP (PMID 15681799)

The compound results in decreased activity of protein:
- TYR (PMID 16928136)

Interactions in context:
- the compound inhibits the reaction [4-aminophenylarsenoxide binds to ADPGK protein] (PMID 26598702)
- [the compound binds to APP 5' UTR] which results in decreased expression of APP protein (PMID 15681799, 15681799)
- [the compound binds to APP 5' UTR] which results in decreased secretion of APP protein modified form (PMID 15681799, 15681799)
- the compound inhibits the reaction [4-aminophenylarsenoxide binds to HK2 protein] (PMID 26598702)
- the compound inhibits the reaction [arsenite inhibits the reaction [4',5'-bis(1,3,2-dithioarsolan-2-yl)fluorescein binds to IKBKB protein]] (PMID 10967126)
- the compound inhibits the reaction [oxophenylarsine inhibits the reaction [MTOR protein binds to RPTOR protein]] (PMID 16183647)
- the compound inhibits the reaction [4-aminophenylarsenoxide binds to PGK1 protein] (PMID 26598702)
- the compound inhibits the reaction [4-aminophenylarsenoxide binds to PML protein] (PMID 26598702)
- the compound inhibits the reaction [oxophenylarsine results in increased phosphorylation of RPS6KB1 protein] (PMID 16183647)

Compound: Dimercaprol (MeSH D004112)
